Organism: Homo sapiens
Source: CollecTRI2
Regulator class: DNA-binding transcription factor
Content: signed links from curated resources and from text mining of abstracts (ExTRI2); counts in brackets are statements of an increase or a decrease

Repressed targets (1):
- GHSR (growth hormone secretagogue receptor): NTNU Curated; PMID 20876580

Targets with no sign in the literature, given a positive sign by the database's default rules (1):
- MOS (MOS proto-oncogene, serine/threonine kinase): ExTRI2; PMID 2452119

Regulator: SON (SON DNA and RNA binding protein)
